MCM16 (SGD:S000006250)
GO-CAM causal activity model. Organism: Saccharomyces cerevisiae S288C.

Annotated activities:
- MCM16 acts in chromosome segregation [PMID 11782448]
- MCM16 acts in establishment of mitotic sister chromatid cohesion [PMID 19730685]
- MCM16 has no recorded molecular function [GO_REF:0000015]
Other statements:
- MCM16 (located in kinetochore) [PMID 11782448]